Tranpsort, Inner Membrane in Shigella flexneri 2a str. 2457T
Subsystem of iS_1188, a genome-scale metabolic model of Shigella flexneri 2a str. 2457T. It holds 1 reaction and 2 genes.

1. Indole transport via proton symport, irreversible (periplasm)
   H+ [cytosol] + Indole [cytosol] => H+ [periplasm] + Indole [periplasm]
   Genes: mdtF and acrA